MNXR193020: molybdenum cofactor guanylyltransferase

Reaction: bis(guanylyl tungstenpterin) cofactor + 2 diphosphate = 2 GTP + bis(tungstenpterin) cofactor + 2 H(+)
Mass and charge balanced.
EC numbers: 2.7.7.77 (molybdenum cofactor guanylyltransferase)

The same reaction in each source database:
- MetaCyc RXN-21295: bis(tungstenpterin) cofactor + 2 GTP + 2 H+ => bis(guanylyl tungstenpterin) cofactor + 2 diphosphate
